Complex: Actin-related protein 2/3 complex, Arpc3B variant
Organism: Drosophila melanogaster
Complex Portal accession: CPX-2589
Also called: Arp 2/3 complex

Assembles branched actin networks capable of generating protrusive force and resisting mechanical deformation by stimulating new filament growth from the side of existing actin filaments associated with regions of the plasma membrane. Purified Arp2/3 complex is inactive but stimulates rapid actin polymerization in the presence of activator proteins, the most potent type being the VCA (Verprolin, cofilin, acidic) domain-containing Wiskott-Aldrich syndrome protein (WASP) family members. The Arp2/3 complex appears to bind VCA and an existing actin filament in a cooperative manner. Upon activation, Arp2 and Arp3 move into the side-by-side arrangement of consecutive actin subunits along the short pitch helical axis of an actin filament, mimicking a filamentous actin dimer and creating a template for new filament assembly. The process appears to be ATP-dependent.

Gene Ontology: actin binding (GO:0003779); ATP binding (GO:0005524); Arp2/3 protein complex (GO:0005885); actin cytoskeleton (GO:0015629); Arp2/3 complex-mediated actin nucleation (GO:0034314)

Components:
Arpc1 (UniProt O97182)
Arp3 (Actin-related protein 3, UniProt P32392)
Arp2 (Actin-related protein 2, UniProt P45888)
Arpc2 (Actin-related protein 2/3 complex subunit 2, UniProt Q9VIM5)
Arpc4 (UniProt Q9VMH2)
Arpc5 (UniProt Q9VQD8)
Arpc3B (UniProt Q9VX82)

Evidence: biological system reconstruction evidence based on inference from background scientific knowledge used in manual assertion (ECO:0005547)
References: PMID 14757065, PMID 11854308